PAF1 complex
Organism: Caenorhabditis elegans
Complex Portal accession: CPX-966
Also called: Cdc73/Paf1 complex; PAF1C; RNA Polymerase associated factor 1 complex

A multifunctional complex involved in many aspects of RNA polymerase II (Pol II) transcriptional regulation, including transcriptional elongation, 3'-terminal end processing, and histone modification. Role in 3'-end formation of mRNAs, required for the recruitment of cleavage and polyadenylation factors to Pol II. Also involved in gene regulation of embryonic epidermal morphogenesis.

Gene Ontology: RNA polymerase II complex binding (GO:0000993); nucleus (GO:0005634); Cdc73/Paf1 complex (GO:0016593); transcription elongation from RNA polymerase II promoter (GO:0006368)

Components:
- rtfo-1 (RNA polymerase-associated protein RTF1 homolog, UniProt G5EBY0)
- pafo-1 (RNA polymerase II-associated factor 1 homolog, UniProt P90783)
- ctr-9 (RNA polymerase-associated protein CTR9, UniProt Q03560)
- leo-1 (RNA polymerase-associated protein LEO1, UniProt Q17431)
- cdc-73 (Cell division cycle protein 73, UniProt Q9N5U5)

Evidence: biological system reconstruction evidence based on inference from background scientific knowledge used in manual assertion (ECO:0005547)
References: PMID 24721716